Organism: Homo sapiens
Source: OmniPath curated transcription factor targets

Targets, with the resources that list them (4):
- KIT (KIT proto-oncogene, receptor tyrosine kinase): CollecTRI, ExTRI, SIGNOR; PMID 22328502
- LHX8 (LIM homeobox 8): CollecTRI, SIGNOR, TFactS; PMID 16690745
- ZP1 (zona pellucida glycoprotein 1): CollecTRI, SIGNOR; PMID 16690745
- ZP3 (zona pellucida glycoprotein 3): CollecTRI, SIGNOR; PMID 16690745

Transcription factor: SOHLH1 (spermatogenesis and oogenesis specific basic helix-loop-helix 1)
